H2AFY2: innate immunity interactions
Curated in InnateDB. Organism: Homo sapiens.

- SUZ12 interacts with H2AFY2 (physical association). anti tag coimmunoprecipitation, PMID 19734898; anti bait coimmunoprecipitation, epithelial cell, prostate gland, PMID 24457600; affinity chromatography technology, PMID 24457600